Reaction: Unknown + 3-[4-Methoxy-p-(3,6)- benzoquinone]-2-propenoate = O2 + scoparone
Not balanced or not checked.
Compounds:
- Unknown (MNXM1104963; sabiorkM:7)
- 3-[4-Methoxy-p-(3,6)- benzoquinone]-2-propenoate (MNXM166118; sabiorkM:29820)
- O2 (MNXM735438; chebi:15379), O2, charge 0, SMILES O=O
- scoparone (MNXM81646; chebi:9055), C11H10O4, charge 0, SMILES COC1=C(OC)C=C2OC(=O)C=CC2=C1

The same reaction in each source database:
- SABIO-RK: O2 + Scoparone = Unknown + 3-[4-Methoxy-p-(3,6)- benzoquinone]-2-propenoate

Names: unspecific monooxygenase
EC numbers: 1.14.14.1 (unspecific monooxygenase)
Source identifiers: SABIO-RK 14078
MetaNetX MNXR132606
